# HAT1-interacting factor 1
KEGG ortholog K11372
Symbol: HIF1

## Genes in model organisms
* Saccharomyces cerevisiae (budding yeast): HIF1
* Schizosaccharomyces pombe (fission yeast): sim3
